Organism: Influenza A virus (A/Hickox/1940(H1N1))
EC: 3.2.1.18
Specific function: Catalyzes the removal of terminal sialic acid residues from viral and cellular glycoconjugates. Cleaves off the terminal sialic acids on the glycosylated HA during virus budding to facilitate virus release. Additionally helps virus spread through the circulation by further removing sialic acids from the cell surface. These cleavages prevent self-aggregation and ensure the efficient spread of the progeny virus from cell to cell. Otherwise, infection would be limited to one round of replication. Described as a receptor-destroying enzyme because it cleaves a terminal sialic acid from the cellular receptors. May facilitate viral invasion of the upper airways by cleaving the sialic acid moieties on the mucin of the airway epithelial cells. Likely to plays a role in the budding process through its association with lipid rafts during intracellular transport. May additionally display a raft-association independent effect on budding. Plays a role in the determination of host range restriction on replication and virulence. Sialidase activity in late endosome/lysosome traffic seems to enhance virus replication.
Domains: Neur (PF00064)

Gene Ontology
Biological process: viral budding from plasma membrane; carbohydrate metabolic process
Cellular component: virion membrane; host cell plasma membrane; integral to membrane
Molecular function: exo-alpha-(2->8)-sialidase activity; exo-alpha-(2->6)-sialidase activity; exo-alpha-(2->3)-sialidase activity; metal ion binding

Protein: Neuraminidase (gene NA, UniProt Q0HD57, HMDBP14308)